Organism: Homo sapiens

Complexes listed under this subunit:
1. Fatty Acid Import Complex: SLC27A2, ACSL4, ACSL3, SLC27A3, [this subunit], SLC27A1, SLC27A6, SLC27A5 [Compleat; PMID 12601005]

Subunit: SLC27A4